Curated chemical-gene interactions, Comparative Toxicogenomics Database
Organism: Mus musculus

The compound results in increased expression of protein:
- Bad, Bax, Bcl2, Bcl2l1, Fas, Fasl (PMID 20681671)
- Nfe2l2 (PMID 26700463)
- Sod2 (PMID 24361291)

The compound results in increased cleavage of protein:
- Casp3, Casp9, Dffa (PMID 20681671)

The compound results in increased expression of protein modified form:
- Bid (PMID 20681671)

The compound results in decreased activity of protein:
- Cyp1a2 (PMID 16684708)

The compound results in decreased phosphorylation of protein:
- Stat3 (PMID 26138072)

Interactions in context:
- the compound inhibits the reaction [potassium oxonate results in increased expression of ABCG2 protein] (PMID 22865646)
- the compound inhibits the reaction [Azoxymethane results in increased expression of AKR1B1 mRNA] (PMID 21355597)
- the compound inhibits the reaction [Azoxymethane results in increased expression of AKR1B1 protein] (PMID 21355597)
- the compound inhibits the reaction [Ethanol results in decreased expression of ATG5 protein] (PMID 34405320)
- SESN2 protein promotes the reaction [the compound inhibits the reaction [Ethanol results in decreased expression of ATG5 protein]] (PMID 34405320)
- the compound inhibits the reaction [Ethanol results in decreased expression of BECN1 protein] (PMID 34405320)
- SESN2 protein promotes the reaction [the compound inhibits the reaction [Ethanol results in decreased expression of BECN1 protein]] (PMID 34405320)
- the compound results in increased cleavage of and results in increased activity of CASP8 protein (PMID 20681671)
- the compound inhibits the reaction [Streptozocin results in decreased expression of CAT] (PMID 26700463)
- CCN1 protein inhibits the reaction [the compound inhibits the reaction [Ethanol results in increased expression of CDKN1A protein]] (PMID 34405320)
- CCN1 protein inhibits the reaction [the compound inhibits the reaction [Ethanol results in increased expression of CDKN2A protein]] (PMID 34405320)
- CCN1 protein inhibits the reaction [the compound inhibits the reaction [Ethanol results in increased expression of H2AX protein modified form]] (PMID 34405320)
- CCN1 protein inhibits the reaction [the compound inhibits the reaction [Ethanol results in increased expression of HMGA1 protein]] (PMID 34405320)
- CCN1 protein inhibits the reaction [the compound inhibits the reaction [Ethanol results in increased expression of IL1A mRNA]] (PMID 34405320)
- CCN1 protein inhibits the reaction [the compound inhibits the reaction [Ethanol results in increased expression of IL6 mRNA]] (PMID 34405320)
- the compound inhibits the reaction [Ethanol results in increased expression of CCN1 protein] (PMID 34405320)
- the compound inhibits the reaction [Azoxymethane results in increased expression of CCND1 mRNA] (PMID 20681671)
- the compound inhibits the reaction [Azoxymethane results in increased expression of CCND1 protein] (PMID 20681671)
- the compound inhibits the reaction [Azoxymethane results in decreased expression of CDH1 protein] (PMID 20681671)
- the compound inhibits the reaction [Ethanol results in increased expression of CDKN1A protein] (PMID 34405320)
- SESN2 protein promotes the reaction [the compound inhibits the reaction [Ethanol results in decreased expression of CDKN1A protein]] (PMID 34405320)
- the compound inhibits the reaction [Ethanol results in increased expression of CDKN2A protein] (PMID 34405320)
- SESN2 protein promotes the reaction [the compound inhibits the reaction [Ethanol results in decreased expression of CDKN2A protein]] (PMID 34405320)
- ESR2 gene mutant form inhibits the reaction [the compound results in increased expression of SOD2 protein] (PMID 24361291)
- the compound inhibits the reaction [Tetradecanoylphorbol Acetate results in increased activity of FOS protein] (PMID 18551458)
- the compound inhibits the reaction [Tetradecanoylphorbol Acetate results in increased activity of [JUN protein binds to FOS protein]] (PMID 18551458)
- the compound inhibits the reaction [Azoxymethane results in increased phosphorylation of GSK3B protein] (PMID 20681671)
- NFE2L2 protein promotes the reaction [the compound promotes the reaction [Azoxymethane results in increased expression of GSR mRNA]] (PMID 21355597)
- the compound promotes the reaction [Azoxymethane results in increased expression of GSR mRNA] (PMID 21355597)
- the compound inhibits the reaction [Ethanol results in increased expression of H2AX protein modified form] (PMID 34405320)
- SESN2 protein promotes the reaction [the compound inhibits the reaction [Ethanol results in decreased expression of H2AX protein modified form]] (PMID 34405320)
- the compound inhibits the reaction [Ethanol results in increased expression of HMGA1 protein] (PMID 34405320)
- SESN2 protein promotes the reaction [the compound inhibits the reaction [Ethanol results in decreased expression of HMGA1 protein]] (PMID 34405320)
- NFE2L2 protein promotes the reaction [the compound promotes the reaction [Azoxymethane results in increased expression of HMOX1 mRNA]] (PMID 21355597)
- the compound promotes the reaction [Azoxymethane results in increased expression of HMOX1 mRNA] (PMID 21355597)
- the compound promotes the reaction [Azoxymethane results in increased expression of HMOX1 protein] (PMID 21355597)
- the compound inhibits the reaction [Ethanol results in increased secretion of IFNG protein] (PMID 34405320)
- SESN2 protein promotes the reaction [the compound inhibits the reaction [Ethanol results in increased secretion of IFNG protein]] (PMID 34405320)
- the compound inhibits the reaction [Ethanol results in increased expression of IL1A mRNA] (PMID 34405320)
- the compound inhibits the reaction [[Lipopolysaccharides co-treated with Thioglycolates] results in increased expression of IL1B mRNA] (PMID 22698256)
- the compound inhibits the reaction [Lipopolysaccharides results in increased expression of IL1B mRNA] (PMID 22698256)
- the compound inhibits the reaction [Ethanol results in increased expression of IL6 mRNA] (PMID 34405320)
- the compound inhibits the reaction [[Lipopolysaccharides co-treated with Thioglycolates] results in increased expression of IL6 mRNA] (PMID 22698256)
- the compound inhibits the reaction [Lipopolysaccharides results in increased expression of IL6 mRNA] (PMID 22698256)
- the compound inhibits the reaction [Streptozocin results in decreased secretion of INS1 protein] (PMID 26700463)
- the compound inhibits the reaction [Tetradecanoylphorbol Acetate results in increased activity of JUN protein] (PMID 18551458)
- the compound inhibits the reaction [NFE2L2 protein binds to KEAP1 protein] (PMID 26700463)
- the compound inhibits the reaction [Ethanol results in decreased expression of MAP1LC3B protein] (PMID 34405320)
- SESN2 protein promotes the reaction [the compound inhibits the reaction [Ethanol results in decreased expression of MAP1LC3B protein]] (PMID 34405320)
- the compound inhibits the reaction [MMP7 protein results in increased activity of MMP2 protein] (PMID 20681671)
- the compound inhibits the reaction [Azoxymethane results in increased activity of MMP26 protein] (PMID 20681671)
- the compound inhibits the reaction [Azoxymethane results in increased activity of MMP7 protein] (PMID 20681671)
- the compound inhibits the reaction [Azoxymethane results in increased expression of MMP7 mRNA] (PMID 20681671)
- the compound inhibits the reaction [MMP7 protein results in increased activity of MMP9 protein] (PMID 20681671)
- the compound inhibits the reaction [Streptozocin results in decreased expression of NFE2L2 protein] (PMID 26700463)
- the compound inhibits the reaction [Streptozocin results in decreased phosphorylation of and affects the localization of NFE2L2 protein] (PMID 26700463)
- the compound results in increased expression of and results in increased localization of NFE2L2 protein (PMID 21355597)
- the compound results in increased phosphorylation of and affects the localization of NFE2L2 protein (PMID 26700463)
- the compound inhibits the reaction [Tetradecanoylphorbol Acetate affects the localization of NFKBIA protein] (PMID 18551458)
- the compound inhibits the reaction [Azoxymethane results in increased expression of NOS2 mRNA] (PMID 20681671, 21355597)
- the compound inhibits the reaction [Azoxymethane results in increased expression of NOS2 protein] (PMID 20681671, 21355597)
- the compound inhibits the reaction [[Lipopolysaccharides co-treated with Thioglycolates] results in increased expression of NOS2 mRNA] (PMID 22698256)
- the compound inhibits the reaction [Lipopolysaccharides results in increased expression of NOS2] (PMID 22842666)
- the compound inhibits the reaction [Lipopolysaccharides results in increased expression of NOS2 protein] (PMID 23731018)
- the compound inhibits the reaction [Tetradecanoylphorbol Acetate results in increased activity of NOS2 protein] (PMID 18551458)
- the compound inhibits the reaction [Azoxymethane results in increased phosphorylation of and results in increased activity of PRKCB protein] (PMID 21355597)
- the compound inhibits the reaction [Azoxymethane results in increased expression of PTGS2 mRNA] (PMID 20681671, 21355597)
- the compound inhibits the reaction [Azoxymethane results in increased expression of PTGS2 protein] (PMID 20681671, 21355597)
- the compound inhibits the reaction [Lipopolysaccharides results in increased expression of PTGS2] (PMID 22842666)
- the compound inhibits the reaction [Lipopolysaccharides results in increased expression of PTGS2 protein] (PMID 23731018)
- the compound inhibits the reaction [Tetradecanoylphorbol Acetate results in increased activity of PTGS2 protein] (PMID 18551458)
- the compound inhibits the reaction [Azoxymethane results in increased phosphorylation of RELA protein] (PMID 21355597)
- the compound inhibits the reaction [Tetradecanoylphorbol Acetate affects the localization of RELA protein] (PMID 18551458)
- the compound inhibits the reaction [Ethanol results in decreased expression of SESN2 protein] (PMID 34405320)
- SESN2 protein promotes the reaction [the compound inhibits the reaction [Ethanol results in decreased expression of SESN2 protein]] (PMID 34405320)
- SESN2 protein promotes the reaction [the compound inhibits the reaction [Ethanol results in increased expression of SQSTM1 protein]] (PMID 34405320)
- SESN2 protein promotes the reaction [the compound inhibits the reaction [Ethanol results in increased secretion of TNF protein]] (PMID 34405320)
- the compound inhibits the reaction [potassium oxonate results in increased expression of SLC22A12 protein] (PMID 22865646)
- Fulvestrant inhibits the reaction [the compound results in increased expression of SOD2 protein] (PMID 24361291)
- the compound inhibits the reaction [Ethanol results in increased expression of SQSTM1 protein] (PMID 34405320)
- the compound inhibits the reaction [Ethanol results in increased secretion of TNF protein] (PMID 34405320)
- the compound inhibits the reaction [[Lipopolysaccharides co-treated with Thioglycolates] results in increased expression of TNF mRNA] (PMID 22698256)
- the compound inhibits the reaction [Lipopolysaccharides results in increased expression of TNF mRNA] (PMID 22698256)
- the compound inhibits the reaction [Lipopolysaccharides results in increased expression of TNF protein] (PMID 23731018)
- the compound inhibits the reaction [Lipopolysaccharides results in increased secretion of TNF protein] (PMID 22698256)
- the compound inhibits the reaction [potassium oxonate results in increased expression of UMOD protein] (PMID 22865646)

Effects on cell and tissue processes:
- ESR2 gene mutant form inhibits the reaction [the compound inhibits the reaction [Hydrogen Peroxide results in increased cell death]], in Myoblasts, Cell Line (PMID 24361291)
- Fulvestrant inhibits the reaction [the compound inhibits the reaction [Hydrogen Peroxide results in increased cell death]], in Myoblasts, Cell Line (PMID 24361291)
- the compound inhibits the reaction [Hydrogen Peroxide results in increased cell death], in Myoblasts, Cell Line (PMID 24361291)
- SOD2 mutant form inhibits the reaction [the compound inhibits the reaction [Hydrogen Peroxide results in increased cell death]], in Myoblasts, Cell Line (PMID 24361291)
- ESR2 gene mutant form inhibits the reaction [the compound results in decreased cell population proliferation], in Myoblasts, Cell Line (PMID 24361291)
- Fulvestrant inhibits the reaction [the compound results in decreased cell population proliferation], in Myoblasts, Cell Line (PMID 24361291)
- the compound results in decreased cell population proliferation, in Myoblasts, Cell Line (PMID 24361291)
- the compound results in decreased cell population proliferation, in Embryonic Structures, Fibroblasts, Cell Line (PMID 24361291)
- SOD2 gene mutant form inhibits the reaction [the compound results in decreased cell population proliferation], in Embryonic Structures, Fibroblasts, Cell Line (PMID 24361291)
- SOD2 mutant form inhibits the reaction [the compound results in decreased cell population proliferation], in Myoblasts, Cell Line (PMID 24361291)
- the compound inhibits the reaction [sodium arsenite results in decreased cellular metabolic process], in Epidermal Cells, Cell Line (PMID 31139082)
- CCN1 protein inhibits the reaction [the compound inhibits the reaction [Ethanol results in decreased cholesterol homeostasis]], in Liver (PMID 34405320)
- CCN1 protein inhibits the reaction [the compound inhibits the reaction [[Ethanol results in decreased cholesterol homeostasis] which results in increased abundance of Cholesterol]], in Liver (PMID 34405320)
- the compound inhibits the reaction [Ethanol results in decreased cholesterol homeostasis], in Liver (PMID 34405320)
- the compound inhibits the reaction [[Ethanol results in decreased cholesterol homeostasis] which results in increased abundance of Cholesterol], in Liver (PMID 34405320)
- the compound inhibits the reaction [potassium oxonate results in decreased creatinine metabolic process], in Serum (PMID 22865646)
- CCN1 protein inhibits the reaction [the compound inhibits the reaction [Ethanol results in increased glutathione metabolic process]], in Liver, Hepatocytes (PMID 34405320)
- CCN1 protein inhibits the reaction [the compound inhibits the reaction [[Ethanol results in increased glutathione metabolic process] which results in increased oxidation of Glutathione]], in Liver, Hepatocytes (PMID 34405320)
- the compound inhibits the reaction [Ethanol results in increased glutathione metabolic process], in Liver, Hepatocytes (PMID 34405320)
- the compound inhibits the reaction [[Ethanol results in increased glutathione metabolic process] which results in increased oxidation of Glutathione], in Liver, Hepatocytes (PMID 34405320)
- the compound inhibits the reaction [Ethanol results in increased leukocyte chemotaxis involved in inflammatory response], in Liver (PMID 34405320)
- SESN2 protein promotes the reaction [the compound inhibits the reaction [Ethanol results in increased leukocyte chemotaxis involved in inflammatory response]], in Liver (PMID 34405320)
- the compound inhibits the reaction [[sodium arsenite affects lipid catabolic process] which results in increased abundance of Malondialdehyde], in Epidermal Cells, Cell Line (PMID 31139082)
- the compound inhibits the reaction [Ethanol results in increased negative regulation of multicellular organism growth], in Body Regions (PMID 34405320)
- SESN2 protein promotes the reaction [the compound inhibits the reaction [Ethanol results in increased negative regulation of multicellular organism growth]], in Body Regions (PMID 34405320)
- the compound inhibits the reaction [Streptozocin results in increased positive regulation of cell death], in Insulin-Secreting Cells, Cell Line, Tumor (PMID 26700463)
- the compound inhibits the reaction [Ethanol results in increased positive regulation of macrophage chemotaxis], in Liver (PMID 34405320)
- SESN2 protein promotes the reaction [the compound inhibits the reaction [Ethanol results in increased positive regulation of macrophage chemotaxis]], in Liver (PMID 34405320)
- the compound inhibits the reaction [Lipopolysaccharides affects positive regulation of nitric oxide biosynthetic process], in Microglia, Cell Line (PMID 23731018)
- CCN1 protein inhibits the reaction [the compound inhibits the reaction [Ethanol results in increased positive regulation of reactive oxygen species biosynthetic process]], in Liver, Hepatocytes (PMID 34405320)
- the compound inhibits the reaction [Ethanol results in increased positive regulation of reactive oxygen species biosynthetic process], in Liver, Hepatocytes (PMID 34405320)
- the compound inhibits the reaction [Streptozocin results in increased positive regulation of reactive oxygen species biosynthetic process], in Insulin-Secreting Cells, Cell Line, Tumor (PMID 26700463)
- the compound inhibits the reaction [Lipopolysaccharides affects positive regulation of tumor necrosis factor production], in Microglia, Cell Line (PMID 23731018)
- the compound inhibits the reaction [[sodium arsenite affects reactive oxygen species metabolic process] which results in increased abundance of Reactive Oxygen Species], in Epidermal Cells, Cell Line, Intracellular Space (PMID 31139082)
- the compound inhibits the reaction [sodium arsenite results in decreased superoxide dismutase activity], in Epidermal Cells, Cell Line (PMID 31139082)
- CCN1 protein inhibits the reaction [the compound inhibits the reaction [Ethanol results in decreased triglyceride homeostasis]], in Liver (PMID 34405320)
- CCN1 protein inhibits the reaction [the compound inhibits the reaction [[Ethanol results in decreased triglyceride homeostasis] which results in increased abundance of Triglycerides]], in Liver (PMID 34405320)
- the compound inhibits the reaction [Ethanol results in decreased triglyceride homeostasis], in Liver (PMID 34405320)
- the compound inhibits the reaction [[Ethanol results in decreased triglyceride homeostasis] which results in increased abundance of Triglycerides], in Liver (PMID 34405320)
- the compound inhibits the reaction [potassium oxonate results in decreased urate catabolic process], in Serum (PMID 22865646)
- the compound inhibits the reaction [potassium oxonate results in decreased urate metabolic process], in Serum (PMID 22865646)

Compound: pterostilbene (MeSH C107773)
